Text mining of the figure suggests these Homo sapiens genes: TLR2, TOLLIP, MYD88, TIRAP, LBP, CD14, MKKS, TRAF6, IRF5, CD40, CD80, PDC, IRAK4, CTSK, TLR9, TRAF3, IRF3, FADD, 100187907, DAXX, CAD, ATF4, AIP, NEB, AR

Caption: Details of positive signaling pathways and genes associated with liver aging. (A) Details of the toll-like receptor signaling pathway and positive genes associated with liver aging. (B) Details of the apoptosis pathway and positive genes associated with liver aging.
Paper: The biological mechanism and emerging therapeutic interventions of liver aging. Wenchao Wang, et al. Int J Biol Sci. 2024;20(1):280-295. PMC10750291, F5
Pathway figure: Biological mechanism and emerging therapeutic interventions of liver aging
